Pathway: UDP-4-deoxy-4-formamido-beta-L-arabinose biosynthesis
Organism: Shigella flexneri

Class: Nucleotide-sugar biosynthesis

Sub-pathway: UDP-4-deoxy-4-formamido-beta-L-arabinose from UDP-alpha-D-glucuronate
Step 1 of 3: Bifunctional polymyxin resistance protein ArnA, gene arnA (SF2334), UniProt Q83QT8, EC 2.1.2.13, 1.1.1.305
  UDP-alpha-D-glucuronate + NAD(+) = UDP-beta-L-threo-pentopyranos-4-ulose + CO2 + NADH [RHEA:24702]
  UDP-4-amino-4-deoxy-beta-L-arabinose + (6R)-10-formyltetrahydrofolate = UDP-4-deoxy-4-formamido-beta-L-arabinose + (6S)-5,6,7,8-tetrahydrofolate + H(+) [RHEA:24706]
  Evidence for the pathway: by sequence model
Step 2 of 3: UDP-4-amino-4-deoxy-L-arabinose--oxoglutarate aminotransferase, gene arnB (SF2332), UniProt Q83QT9, EC 2.6.1.87
  UDP-4-amino-4-deoxy-beta-L-arabinose + 2-oxoglutarate = UDP-beta-L-threo-pentopyranos-4-ulose + L-glutamate [RHEA:24710]
  Cofactors: pyridoxal 5'-phosphate
  Function: Catalyzes the conversion of UDP-4-keto-arabinose (UDP-Ara4O) to UDP-4-amino-4-deoxy-L-arabinose (UDP-L-Ara4N). The modified arabinose is attached to lipid A and is required for resistance to polymyxin and cationic antimicrobial peptides.
  Evidence for the pathway: by sequence model
Step 3 of 3: Bifunctional polymyxin resistance protein ArnA, gene arnA (SF2334), UniProt Q83QT8, EC 2.1.2.13, 1.1.1.305
  UDP-alpha-D-glucuronate + NAD(+) = UDP-beta-L-threo-pentopyranos-4-ulose + CO2 + NADH [RHEA:24702]
  UDP-4-amino-4-deoxy-beta-L-arabinose + (6R)-10-formyltetrahydrofolate = UDP-4-deoxy-4-formamido-beta-L-arabinose + (6S)-5,6,7,8-tetrahydrofolate + H(+) [RHEA:24706]
  Function: Bifunctional enzyme that catalyzes the oxidative decarboxylation of UDP-glucuronic acid (UDP-GlcUA) to UDP-4-keto-arabinose (UDP-Ara4O) and the addition of a formyl group to UDP-4-amino-4-deoxy-L-arabinose (UDP-L-Ara4N) to form UDP-L-4-formamido-arabinose (UDP-L-Ara4FN). The modified arabinose is attached to lipid A and is required for resistance to polymyxin and cationic antimicrobial peptides.
  Evidence for the pathway: by sequence model
